Relations of Homo sapiens SLC24A2 in NCI Pathway Interaction Database, through Pathway Commons
These relations were computed from reaction records, so a cited paper may support only one of the underlying steps.

SLC24A2 catalyses a step that follows the step catalysed by CCL11 [PMID 1313429, 1708307, 3919143, 7683662, 7750573, 8125934 and 34 more]; CXCL10 [PMID 1313429, 1708307, 3919143, 7683662, 7750573, 8125934 and 34 more]; CXCL11 [PMID 1313429, 1708307, 3919143, 7683662, 7750573, 8125934 and 34 more]; CXCL13 [PMID 1313429, 1708307, 3919143, 7683662, 7750573, 8125934 and 34 more]; CXCL9 [PMID 1313429, 1708307, 3919143, 7683662, 7750573, 8125934 and 34 more]; CXCR3 [PMID 1313429, 1708307, 3919143, 7683662, 7750573, 8125934 and 34 more]; ERBB2 [PMID 1313429, 1708307, 3919143, 7683662, 7750573, 8125934 and 34 more]; ERBB3 [PMID 1313429, 1708307, 3919143, 7683662, 7750573, 8125934 and 34 more]; FZD2 [PMID 1313429, 1708307, 3919143, 7683662, 7750573, 8125934 and 34 more]; NRG1 [PMID 1313429, 1708307, 3919143, 7683662, 7750573, 8125934 and 34 more]; PF4 [PMID 1313429, 1708307, 3919143, 7683662, 7750573, 8125934 and 34 more]; WNT5A [PMID 1313429, 1708307, 3919143, 7683662, 7750573, 8125934 and 34 more].